Automatic matches of the figure's words to Homo sapiens gene names (unchecked): RMD1, IQGAP2, IQGAP1

Caption: Myosin II accumulation and contractility are governed by a mechanosensitive control system. The flow diagram summarizes our view of how myosin II accumulates at the cleavage furrow and generates cortical tension and contractility, which together drive furrow ingression (; ). Cortical tension contributes in a complex manner, providing resistance early in furrow ingression and then assistance later in furrow ingression. The racE-14-3-3-myosin II pathway contributes to cell mechanics along the global/polar cortex (). The gray box encapsulates a cooperative module that includes myosin II and cortexillin I (; ; ). The IQGAP1 and 2 proteins antagonize each other to modulate the cooperativity module. IQGAP2 further links back to the spindle signaling proteins, including kinesin 6 and INCENP proteins (). Myosin II assembly is also modulated by myosin II heavy chain kinases (MHCKs), which maintain a free pool of myosin monomer (M0) so that myosin II can assemble where and when it is needed (; ). RMD1 also is required for myosin II accumulation at the cleavage furrow cortex. However, mechanical stress bypasses the RMD1 requirement.
Paper: Genetic suppression of a phosphomimic myosin II identifies system-level factors that promote myosin II cleavage furrow accumulation. Yixin Ren, et al. Mol Biol Cell. 2014 Dec 15;25(25):4150-4165. PMC4263456, F8
Pathway figure: Myosin II accumulation and contractility are governed by a mechanosensitive control system
